glutamine biosynthesis I

Organism: Homo sapiens
Source: HumanCyc (Pathway Commons 12) GLNSYN-PWY

General background The amino acid glutamine is a constituent of proteins and a nitrogen donor for many biosynthetic reactions, including the biosynthesis of amino acids, purines, pyrimidines, glucosamime and carbamoyl phosphate. The biosynthesis of glutamine is catalyzed by glutamine synthetase, a key enzyme of nitrogen metabolism. About this pathway There are three types of glutamine synthetase. Glutamine synthetase type II is found in humans. It is a homooctamer (PMID 16884924).

Steps:

(1) ammonia + L-glutamate + ATP → L-glutamine + ADP + phosphate
Glutamine synthetase catalyzes the biosynthesis of glutamine from glutamate and ammonia in an ATP-dependent reaction. The kinetic constants given here are for purified, recombinant human glutamine synthetase expressed in Escherichia coli (PMID 9359847).
Inputs: ammonia + glt + ATP
Outputs: ADP + gln + phosphate
Compartment: cytosol
Enzyme or catalyst: GS with cofactor Mg2+ | glutamine synthetase | GS (GLUL) (EC 6.3.1.2)
Where:
  GS = complex of 8 GS (GLUL)
References, PMID: 9359847, 8551033

Members (2): GLUL, glutamine synthetase